A lipid-related gene of Caenorhabditis elegans (LIPID MAPS Proteome Database).

EC Number: 2.3.1.24
Catalytic Activity: Acyl-CoA + sphingosine = CoA + N- acylsphingosine. {ECO:0000269 PubMed:19372430}.
Function: Catalyzes the acylation of sphingosine to form ceramides. Exhibits substrate preference for fatty acyl-coA chains containing 24 and 26 carbons. {ECO:0000269 PubMed:19372430}.
Pathway: Lipid metabolism; sphingolipid metabolism. {ECO:0000269 PubMed:19372430}.
Similarity: Belongs to the sphingosine N-acyltransferase family. {ECO:0000305}.
Similarity: Contains 1 TLC (TRAM/LAG1/CLN8) domain. {ECO:0000255 PROSITE-ProRule:PRU00205}.
Subcellular Location: Membrane {ECO:0000305}; Multi-pass membrane protein {ECO:0000305}.
KEGG pathways: Metabolic pathways; Sphingolipid metabolism
Reactome pathways: Sphingolipid de novo biosynthesis; Sphingolipid metabolism
GO function: sphingosine N-acyltransferase activity (IEA)
GO process: aging (ISS); ceramide biosynthetic process (ISS); regulation of locomotion (IMP)
GO component: axon (IDA); endoplasmic reticulum membrane (ISS); integral component of membrane (IEA)
Domains: Longevity assurance, LAG1/LAC1; TRAM/LAG1/CLN8 homology domain

The entry described above is hyl-1, Protein HYL-1 (Caenorhabditis elegans).